Organism: Helicobacter hepaticus (strain ATCC 51449 / 3B1)

Sub-pathway: biotin from 7,8-diaminononanoate
Step 2 of 2: Biotin synthase, gene bioB (HH_1731), UniProt Q7VFE6, EC 2.8.1.6
  (4R,5S)-dethiobiotin + (sulfur carrier)-SH + 2 reduced [2Fe-2S]-[ferredoxin] + 2 S-adenosyl-L-methionine = (sulfur carrier)-H + biotin + 2 5'-deoxyadenosine + 2 L-methionine + 2 oxidized [2Fe-2S]-[ferredoxin] [RHEA:22060]
  Cofactors: [4Fe-4S] cluster, [2Fe-2S] cluster
  Evidence for the pathway: by sequence model

Pathway: biotin biosynthesis (cofactor biosynthesis) in Helicobacter hepaticus (strain ATCC 51449 / 3B1).
